EC 6.3.4.19: tRNAIle-lysidine synthase (BRENDA)
Reaction: [tRNAIle2]-cytidine34 + L-lysine + ATP = [tRNAIle2]-lysidine34 + AMP + diphosphate + H2O
Class: Ligases > Forming carbon-nitrogen bonds > Other carbon-nitrogen ligases
Synonyms: lysidine synthetase, mesJ, MesJ protein, TilS, TilS protein, tRNAIle lysidine synthetase, tRNAIle-lysidine synthetase, yacA

Protein in Escherichia coli: tilS (P52097) [Suzuki 2010, Salowe 2009]; studied in [Soma 2003, Ikeuchi 2005, Nakanishi 2005, Grosjean 2004, Shapiro 2014]
Natural substrates and products in Escherichia coli: [tRNAIle2]-cytidine34 + L-lysine + ATP -> [tRNAIle2]-2-L-lysylcytidine34 + AMP + diphosphate [Suzuki 2010, Ikeuchi 2005, Nakanishi 2005]; [tRNAIle2]-cytidine34 + L-lysine + ATP -> [tRNAIle2]-2-L-lysylcytidine34 + AMP + diphosphate (bacteria decode the isoleucine codon AUA using a tRNA species that is posttranscriptionally modified at the wobble position of the anticodon with a lysine-containing cytidine derivative called lysidine. The lysidine modification of tRNAIle2 is an essential identity determinant for proper aminoacylation by isoleucyl tRNA synthetase and codon recognition on the ribosome. The ATP- and lysine-dependent formation of lysidine is catalyzed by tRNAIle-lysidine synthetase) [Salowe 2009]; [tRNAIle2]-cytidine34 + L-lysine + ATP -> [tRNAIle2]-2-L-lysylcytidine34 + AMP + diphosphate (the enzyme generates lysidine at the wobble position of tRNAIle. The enzyme is essential for the decoding of AUA codons in the cell) [Soma 2003]; [tRNAIle2]-cytidine34 + L-lysine + ATP -> [tRNAIle2]-2-L-lysylcytidine34 + AMP + diphosphate (enzyme catalyzes the lysylation of C34 (wobble position) in the precursor tRNAIle(CAU), thereby leading to the formation of tRNAIle(lysidineAU). The formation of lysidine by this essential enzyme allows recognition of tRNAIle(lysidineCAU) by Ile-tRNA synthetase and switches the base pairing of the tRNA from AUG (Met) to AUA (Ile)) [Grosjean 2004]
Substrates and products in Escherichia coli: [tRNAIle2]-cytidine34 + L-lysine + ATP -> [tRNAIle2]-2-L-lysylcytidine34 + AMP + diphosphate (TilS specifically interacts with the isolated Escherichia coli tRNAIle2. Molecular mechanism of lysidine formation consists of two consecutive reactions involving the adenylated tRNA intermediate. TilS activates the C-2 position of C34 by forming an adenylate intermediate. Second, nucleophilic attack of the C-2 position of the intermediate by the epsilon-amino group of lysine completes the reaction) [Suzuki 2010]; no substrate: N1-methyladenosine-5'-triphosphate, 2-aminoadenosine-5'-triphosphate, 2-amino-6-chloropurineriboside-5'-triphosphate, and 6-chloropurineriboside-5'-triphosphate [Salowe 2009]; [tRNAIle2]-cytidine34 + L-lysine + 7-deazaadenosine 5'-triphosphate -> [tRNAIle2]-2-L-lysylcytidine34 + 7-deazaadenosine 5'-phosphate + diphosphate (Vmax/Km is 8.6% of Vmax/Km for ATP) [Salowe 2009]; [tRNAIle2]-cytidine34 + L-lysine + 8-azidoadenosine 5'-triphosphate -> [tRNAIle2]-2-L-lysylcytidine34 + 8-azidoadenosine 5'-phosphate + diphosphate (Vmax/Km is 2.3% of Vmax/Km for ATP) [Salowe 2009]; [tRNAIle2]-cytidine34 + L-lysine + ATP -> [tRNAIle2]-2-L-lysylcytidine34 + AMP + diphosphate [Salowe 2009, Grosjean 2004]; [tRNAIle2]-cytidine34 + L-lysine + N6-methyladenosine-5'-triphosphate -> [tRNAIle2]-2-L-lysylcytidine34 + N6-methyladenosine-5'-phosphate + diphosphate (Vmax/Km is 4.7% of Vmax/Km for ATP) [Salowe 2009]; [tRNAIle2]-cytidine34 + L-lysine + ATP -> [tRNAIle2]-2-L-lysylcytidine34 + AMP + diphosphate (lysidine synthesis TilS directly converts the amino acid specificity from methionine to isoleucine in vitro) [Soma 2003]; [tRNAIle2]-cytidine34 + L-lysine + ATP -> [tRNAIle2]-2-L-lysylcytidine34 + AMP + diphosphate (lysidine synthesis consists of two consecutive reactions that involve an adenylated tRNA intermediate. A mutation study reveals that Escherichia coli TilS discriminates tRNAIle from the structurally similar tRNAMet having the same anticodon loop by recognizing the anticodon loop, the anticodon stem, and the acceptor stem. TilS binds to the anticodon region and 3' side of the acceptor stem, which cover the recognition sites. A dedicated mechanism is embedded in tRNAIle that controls its recognition and discrimination by TilS) [Ikeuchi 2005]
Inhibitors (-) in Escherichia coli: (5R)-5-hydroxy-L-lysine [Salowe 2009]; 4,5-trans-dehydro-L-lysine [Salowe 2009]; 8-azaadenosine 5-triphosphate [Salowe 2009]; adenosine 5-O-(1-thiotriphosphate) [Salowe 2009]; alpha,beta-methyleneadenosine 5'-triphosphate [Salowe 2009]; aminoethylcysteine [Salowe 2009]; aminoethylserine [Salowe 2009]; benzimidazoleriboside 5-triphosphate [Salowe 2009]; beta,gamma-methyleneadenosine 5'-triphosphate [Salowe 2009]; cadaverine [Salowe 2009]; ethanolamine [Salowe 2009]; histamine [Salowe 2009]; L-lysinamide [Salowe 2009]; L-ornithine [Salowe 2009]; mutated tRNAIle2 (C34G-tRNAILe2) [Salowe 2009]; N-acetylethylenediamine [Salowe 2009]; N-alpha-methyl-L-lysine [Salowe 2009]; 3-bromo-N-(3-methoxyphenyl)-1H-pyrazolo[3,4-d]pyrimidin-4-amine (competitive with respect to ATP) [Shapiro 2014]; 4-(2-fluoro-5-methoxyanilino)-5,8-dihydropyrido[2,3-d]pyrimidin-7(6H)-one (competitive with respect to ATP) [Shapiro 2014]; N-(3-methoxyphenyl)-5-methyl-7H-pyrrolo[2,3-d]pyrimidin-4-amine (competitive with respect to ATP) [Shapiro 2014]
IC50 in Escherichia coli: 0.000016 mM for adenosine-5-O-(1-thiotriphosphate) (pH 8.5, 21°C) [Salowe 2009]; 0.000035 mM for alpha,beta-methylene-ATP (pH 8.5, 21°C) [Salowe 2009]; 0.000045 mM for aminoethylcysteine (pH 8.5, 21°C) [Salowe 2009]; 0.000082 mM for beta,gamma-methyleneadenosine 5'-triphosphate (pH 8.5, 21°C) [Salowe 2009]; 0.000085 mM for mutated tRNAIle2 (pH 8.5, 21°C, C34G-tRNAILe2) [Salowe 2009]; 0.0004 mM for aminoethylserine (pH 8.5, 21°C) [Salowe 2009]; 0.0025 mM for 4,5-trans-dehydrolysine (pH 8.5, 21°C) [Salowe 2009]; 0.0068 mM for N-acetylethylenediamine (pH 8.5, 21°C) [Salowe 2009]; 0.0176 mM for (5R)-5-hydroxylysine (pH 8.5, 21°C) [Salowe 2009]; 0.105 mM for benzimidazoleriboside-5-triphosphate (pH 8.5, 21°C) [Salowe 2009]; 0.255 mM for 8-azaadenosine-5-triphosphate (pH 8.5, 21°C) [Salowe 2009]; 0.33 mM for histamine (pH 8.5, 21°C) [Salowe 2009]; 0.62 mM for lysinamide (pH 8.5, 21°C) [Salowe 2009]; 0.7 mM for ornithine (pH 8.5, 21°C) [Salowe 2009]; 0.91 mM for cadaverine (pH 8.5, 21°C) [Salowe 2009]; 1.3 mM for N-alpha-methyl-lysine (pH 8.5, 21°C) [Salowe 2009]; 1.77 mM for ethanolamine (pH 8.5, 21°C) [Salowe 2009]; 0.0016 mM for 3-bromo-N-(3-methoxyphenyl)-1H-pyrazolo[3,4-d]pyrimidin-4-amine (pH 8.5, temperature not specified in the publication) [Shapiro 2014]; 0.0016 mM for 4-(2-fluoro-5-methoxyanilino)-5,8-dihydropyrido[2,3-d]pyrimidin-7(6H)-one (pH 8.5, temperature not specified in the publication) [Shapiro 2014]; 0.0042 mM for N-(3-methoxyphenyl)-5-methyl-7H-pyrrolo[2,3-d]pyrimidin-4-amine (pH 8.5, temperature not specified in the publication) [Shapiro 2014]
KM in Escherichia coli: 0.0016 mM for ATP (pH 8.5, 21°C) [Salowe 2009]; 0.0018 mM for 7-deazaadenosine-5-triphosphate (pH 8.5, 21°C) [Salowe 2009]; 0.01 mM for 8-azidoadenosine-5-triphosphate (pH 8.5, 21°C) [Salowe 2009]; 0.0217 mM for N6-methyladenosine-5-triphosphate (pH 8.5, 21°C) [Salowe 2009]; kinetic parameters of Escherichia coli TilS with various tRNAIle2 mutants and with tRNAMet mutants [Ikeuchi 2005]; 0.00038 mM for [tRNAIle2]-cytidine34 (unmodified tRNAIle2, pH 7.8, 37°C) [Ikeuchi 2005]; 0.22 mM for ATP (pH 7.8, 37°C) [Ikeuchi 2005]; 0.38 mM for L-lysine (pH 7.8, 37°C) [Ikeuchi 2005]
kcat in Escherichia coli: kinetic parameters of Escherichia coli TilS with various tRNAIle2 mutants and with tRNAMet mutants [Ikeuchi 2005]; 0.012 s-1 for [tRNAIle2]-cytidine34 (unmodified tRNAIle2, pH 7.8, 37°C) [Ikeuchi 2005]; 0.015 s-1 for ATP (pH 7.8, 37°C) [Ikeuchi 2005]; 0.07 s-1 for L-lysine (pH 7.8, 37°C) [Ikeuchi 2005]
Function in Escherichia coli: physiological function (the single 2-lysylcytidine modification converts the codon-specificity from AUG to AUA, and the amino acid specificity from Met to Ile) [Suzuki 2010]; physiological function (bacteria decode the isoleucine codon AUA using a tRNA species that is posttranscriptionally modified at the wobble position of the anticodon with a lysine-containing cytidine derivative called lysidine. The lysidine modification of tRNAIle2 is an essential identity determinant for proper aminoacylation by isoleucyl tRNA synthetase and codon recognition on the ribosome. The ATP- and lysine-dependent formation of lysidine is catalyzed by tRNAIle-lysidine synthetase) [Salowe 2009]; malfunction (partial inactivation of tilS in vivo results in an AUA codon-dependent translational defect) [Soma 2003]; physiological function (the enzyme generates lysidine at the wobble position of tRNAIle. The enzyme is essential for the decoding of AUA codons in the cell) [Soma 2003]; physiological function (2-lysyl cytidine is a lysine-containing cytidine derivative commonly found at the wobble position of bacterial AUA codon-specific tRNAIle. This modification determines both codon and amino acid specificities of tRNAIle) [Ikeuchi 2005]; physiological function (enzyme catalyzes the lysylation of C34 in the precursor tRNAIle(CAU), thereby leading to the formation of tRNAIle(lysidineAU). The formation of lysidine by this essential enzyme allows recognition of tRNAIle(lysidineCAU) by Ile-tRNA synthetase and switches the base pairing of the tRNA from AUG (Met) to AUA (Ile). TilS is essential and plays a crucial role in accurate decoding and hence viability of cells) [Grosjean 2004]
Variants in Escherichia coli: a mutation study reveals that Escherichia coli TilS discriminates tRNAIle from the structurally similar tRNAMet having the same anticodon loop by recognizing the anticodon loop, the anticodon stem, and the acceptor stem [Ikeuchi 2005]
Subunits in Escherichia coli: dimer [Nakanishi 2005]
pH optimum in Escherichia coli: 8.5-9.5 [Salowe 2009]
Crystal structure in Escherichia coli: structural and functional comparisons of Escherichia coli TilS and Axifex aeolicus TilS reveal that the two TilS enzymes discriminate premodified tRNAIle2 from premodified tRNAMet bystrategies similar to that used by IleRS, but in distinct manners [Nakanishi 2005]
Application in Escherichia coli: medicine (lysidine/TilS is a eubacterial-specific system of AUA decoding. Therefore, TilS is an ideal target for a broad-spectrum antibacterial agent) [Suzuki 2010]; analysis (development of a ultrahigh-throughput, fluorescence anisotropy-based assay for the incorporation of lysine into Ile2 tRNA) [Shapiro 2014]
Names used in Escherichia coli: TilS [Suzuki 2010, Ikeuchi 2005, Nakanishi 2005, Grosjean 2004]; tRNAIle lysidine synthetase [Suzuki 2010]; tRNAIle-lysidine synthetase [Salowe 2009, Grosjean 2004]; mesJ [Soma 2003, Grosjean 2004]; TilS protein [Soma 2003]; lysidine synthetase [Nakanishi 2005]; MesJ protein [Nakanishi 2005]; TilS (tilS gene found only in bacterial genomes) [Grosjean 2004]; yacA [Grosjean 2004]

Protein in Aquifex aeolicus: tilS (O67728) [Nakanishi 2005, Kuratani 2007]
Natural substrates and products in Aquifex aeolicus: [tRNAIle2]-cytidine34 + L-lysine + ATP -> [tRNAIle2]-2-L-lysylcytidine34 + AMP + diphosphate [Nakanishi 2005]
Substrates and products in Aquifex aeolicus: [tRNAIle2]-cytidine34 + L-lysine + ATP -> [tRNAIle2]-2-L-lysylcytidine34 + AMP + diphosphate (C34 of tRNAIle2 is adenylated by an ATP lying across the central hole of the dinucleotide-binding fold domain. A lysine, which is activated at a loop appended to the dinucleotide-binding fold domain, nucleophilically attacks the C2 carbon from the rear) [Nakanishi 2005]; [tRNAIle2]-cytidine34 + L-lysine + ATP -> [tRNAIle2]-2-L-lysylcytidine34 + AMP + diphosphate [Kuratani 2007]
KM in Aquifex aeolicus: 0.0019 mM for [tRNAIle2]-cytidine34 (pH 7.8, 60°C, mutant enzyme E106A) [Nakanishi 2005]; 0.0033 mM for [tRNAIle2]-cytidine34 (pH 7.8, 60°C,wild-type enzyme) [Nakanishi 2005]; 0.0035 mM for [tRNAIle2]-cytidine34 (pH 7.8, 60°C, mutant enzyme H133A) [Nakanishi 2005]; 0.0074 mM for [tRNAIle2]-cytidine34 (pH 7.8, 60°C, mutant enzyme Y114A) [Nakanishi 2005]; 0.0077 mM for ATP (pH 7.8, 60°C, mutant enzyme H133A) [Nakanishi 2005]; 0.0119 mM for [tRNAIle2]-cytidine34 (pH 7.8, 60°C, mutant enzyme R205A) [Nakanishi 2005]; 0.0157 mM for [tRNAIle2]-cytidine34 (pH 7.8, 60°C, mutant enzyme E140A) [Nakanishi 2005]; 0.019 mM for ATP (pH 7.8, 60°C, wild-type enzyme) [Nakanishi 2005]; 0.0202 mM for [tRNAIle2]-cytidine34 (pH 7.8, 60°C, mutant enzyme R174A) [Nakanishi 2005]; 0.0385 mM for ATP (pH 7.8, 60°C, mutant enzyme E106A) [Nakanishi 2005]; 0.0412 mM for ATP (pH 7.8, 60°C, mutant enzyme R174A) [Nakanishi 2005]; 0.0412 mM for ATP (pH 7.8, 60°C, mutant enzyme W188A) [Nakanishi 2005]; 0.135 mM for ATP (pH 7.8, 60°C, mutant enzyme E140A) [Nakanishi 2005]; 0.155 mM for ATP (pH 7.8, 60°C, mutant enzyme Y114A) [Nakanishi 2005]; 0.255 mM for ATP (pH 7.8, 60°C, mutant enzyme S37A) [Nakanishi 2005]; 0.287 mM for ATP (pH 7.8, 60°C, mutant enzyme R205A) [Nakanishi 2005]; 0.629 mM for L-lysine (pH 7.8, 60°C, wild-type enzyme) [Nakanishi 2005]; 1.01 mM for L-lysine (pH 7.8, 60°C, mutant enzyme R205A) [Nakanishi 2005]; 1.04 mM for L-lysine (pH 7.8, 60°C, mutant enzyme H133A) [Nakanishi 2005]; 1.15 mM for L-lysine (pH 7.8, 60°C, mutant enzyme R174A) [Nakanishi 2005]; 1.3 mM for L-lysine (pH 7.8, 60°C, mutant enzyme E106A) [Nakanishi 2005]; 1.37 mM for L-lysine (pH 7.8, 60°C, mutant enzyme E140A) [Nakanishi 2005]; 3.05 mM for L-lysine (pH 7.8, 60°C, mutant enzyme Y114A) [Nakanishi 2005]
kcat in Aquifex aeolicus: kcat-values for wild-type enzyme and mutant enzymes [Nakanishi 2005]
Variants in Aquifex aeolicus: D137A (no activity detectable) [Nakanishi 2005]; D191A (no activity detectable) [Nakanishi 2005]; D36A (no activity detectable) [Nakanishi 2005]; E140A (Km-value for L-lysine is 2.2fold higher than wild-type value, Km-value for ATP is about 7fold higher than wild-type value, Km-value for [tRNAIle2]-cytidine34 is 4.7fold higher than wild-type value) [Nakanishi 2005]; H133A (Km-value for L-lysine is 1.6 fold higher than wild-type value, Km-value for ATP is 2.5fold lower than wild-type value, Km-value for [tRNAIle2]-cytidine34 is similar to wild-type value) [Nakanishi 2005]; N194A (no activity detectable) [Nakanishi 2005]; R113A (no activity detectable) [Nakanishi 2005]; R174A (Km-value for L-lysine is 1.8fold higher than wild-type value, Km-value for ATP is 2.1fold higher than wild-type value, Km-value for [tRNAIle2]-cytidine34 is 6fold higher than wild-type value) [Nakanishi 2005]; R201A (no activity detectable) [Nakanishi 2005]; R205A (Km-value for L-lysine is 1.6fold higher than wild-type value, Km-value for ATP is 14.8fold higher than wild-type value, Km-value for [tRNAIle2]-cytidine34 is 3.6fold higher than wild-type value) [Nakanishi 2005]; S37A (Km-value for ATP is 13fold higher than wild-type value) [Nakanishi 2005]; W188A (Km-value for ATP is 5fold higher than wild-type value) [Nakanishi 2005]; Y114A (Km-value for L-lysine is about 5fold higher than wild-type value, Km-value for ATP is about 8fold higher than wild-type value, Km-value for [tRNAIle2]-cytidine34 is 2.2fold higher than wild-type value) [Nakanishi 2005]
Subunits in Aquifex aeolicus: dimer (each subunit consists of the N-terminal dinucleotide-binding fold domain, with a characteristic central hole, and the C-terminal globular domain connected by a long alpha-helical linker) [Nakanishi 2005]
Crystal structure in Aquifex aeolicus: crystal structure of TilS at 2.42 A resolution. Structural and functional comparisons with Escherichia coli TilS reveals that the two TilS enzymes discriminate premodified tRNAIle2 from premodified tRNAMet by strategies similar to that used by IleRS, but in distinct manners [Nakanishi 2005]; crystal structure of Aquifex aeolicus TilS, complexed with ATP, Mg2+, and L-lysine, at 2.5 A resolution. The presence of the TilS-specific subdomain causes the active site to have two separate gateways, a large hole and a narrow tunnel on the opposite side. ATP is bound inside the hole, and L-lysine is bound at the entrance of the tunnel. The conserved Asp36 in the PP-motif coordinates Mg2+. In these initial binding modes, the ATP, Mg2+, and L-lysine are held far apart from each other, but they seem to be brought together for the reaction upon cytidine binding, with putative structural changes of the complex [Kuratani 2007]
Names used in Aquifex aeolicus: lysidine synthetase [Nakanishi 2005]; TilS [Nakanishi 2005, Kuratani 2007]

Protein in Geobacillus kaustophilus: tilS (Q5L3T3) [Nakanishi 2009]
Natural substrates and products in Geobacillus kaustophilus: [tRNAIle2]-cytidine34 + L-lysine + ATP -> [tRNAIle2]-2-L-lysylcytidine34 + AMP + diphosphate [Nakanishi 2009]
Substrates and products in Geobacillus kaustophilus: mature [tRNAIle2]-cytidine34 + L-lysine + ATP -> mature [tRNAIle2]-2-lysylcytidine34 + AMP + diphosphate (TilS can modify both types of tRNA, pre-tRNAIle2 and mature tRNAIle2, with comparable efficiencies. TilS specifically recognizes the entire L-shape structure in pre-tRNAIle2 through extensive interactions coupled with sequential domain movements. TilS prevents the recognition of tRNAIle2 by methionyl-tRNA synthetase and achieves high specificity for its substrate) [Nakanishi 2009]; precursor [tRNAIle2]-cytidine34 + L-lysine + ATP -> precursor [tRNAIle2]-2-L-lysylcytidine34 + AMP + diphosphate (TilS can modify both types of tRNA, pre-tRNAIle2 and mature tRNAIle2, with comparable efficiencies. TilS specifically recognizes the entire L-shape structure in pre-tRNAIle2 through extensive interactions coupled with sequential domain movements. TilS prevents the recognition of tRNAIle2 by methionyl-tRNA synthetase and achieves high specificity for its substrate) [Nakanishi 2009]
KM in Geobacillus kaustophilus: 0.00008 mM for precursor [tRNAIle2]-cytidine34 (pH 7.8, 60°C) [Nakanishi 2009]; 0.00014 mM for mature [tRNAIle2]-cytidine34 (pH 7.8, 60°C) [Nakanishi 2009]
kcat in Geobacillus kaustophilus: 0.025 s-1 for precursor [tRNAIle2]-cytidine34 (pH 7.8, 60°C) [Nakanishi 2009]; 0.03 s-1 for mature [tRNAIle2]-cytidine34 (pH 7.8, 60°C) [Nakanishi 2009]
kcat/KM in Geobacillus kaustophilus: 21.4 mM-1 s-1 for mature [tRNAIle2]-cytidine34 (pH 7.8, 60°C) [Nakanishi 2009]; 31.2 mM-1 s-1 for precursor [tRNAIle2]-cytidine34 (pH 7.8, 60°C) [Nakanishi 2009]
Crystal structure in Geobacillus kaustophilus: crystal structure of Geobacillus kaustophilus TilS complexed with Bacillus subtilis tRNAIle CAU at 3.65 A resolution, by the multiwavelength anomalous dispersion method. The asymmetric unit contains one TilS homodimer and two tRNAs, each tightly embedded in one monomer of TilS, with an overall interface of 2998 A. Each monomer consists of an amino-terminal catalytic domain, and two carboxy-terminal domains, connected by a long a-helical linker and a loop linker, respectively [Nakanishi 2009]
Cloning in Geobacillus kaustophilus: overepression in Escherichia coli [Nakanishi 2009]
Names used in Geobacillus kaustophilus: TilS [Nakanishi 2009]

Protein in Bacillus subtilis: tilS (P37563) [Soma 2003]; studied in [Koehrer 2014]
Natural substrates and products in Bacillus subtilis: [tRNAIle2]-cytidine34 + L-lysine + ATP -> [tRNAIle2]-2-L-lysylcytidine34 + AMP + diphosphate (the enzyme generates lysidine at the wobble position of tRNAIle. The enzyme is essential for the decoding of AUA codons in the cell) [Soma 2003]; [tRNAIle2]-cytidine34 + L-lysine + ATP -> [tRNAIle2]-lysidine34 + AMP + diphosphate + H2O [Koehrer 2014]
Substrates and products in Bacillus subtilis: [tRNAIle2]-cytidine34 + L-lysine + ATP -> [tRNAIle2]-2-L-lysylcytidine34 + AMP + diphosphate (lysidine synthesis TilS directly converts the amino acid specificity from methionine to isoleucine in vitro) [Soma 2003]
Function in Bacillus subtilis: malfunction (partial inactivation of tilS in vivo results in an AUA codon-dependent translational defect) [Soma 2003]; physiological function (the enzyme generates lysidine at the wobble position of tRNAIle. The enzyme is essential for the decoding of AUA codons in the cell) [Soma 2003]; malfunction (the absence of enzyme activity leads to a lack of modification of cytidine34 to lysidine in tRNA2IleLAU, (i.e. synthesis of tRNA2IleCAU), thereby rendering it inactive for translation of AUA codons. Strains of Bacillus subtilis carrying a deletion in the TilS gene can survive only in the presence of a mutant tRNA1Ile, whose anticodon wobble position is changed from G34 to U34 (tRNA1IleUAU)) [Koehrer 2014]
Names used in Bacillus subtilis: mesJ [Soma 2003]; TilS protein [Soma 2003]; TilS [Koehrer 2014]; tRNAIle-lysidine synthetase [Koehrer 2014]

Protein in Pseudomonas aeruginosa: studied in [Shapiro 2014]
Inhibitors (-) in Pseudomonas aeruginosa: 3-bromo-N-(3-methoxyphenyl)-1H-pyrazolo[3,4-d]pyrimidin-4-amine (competitive with respect to ATP) [Shapiro 2014]; 4-(2-fluoro-5-methoxyanilino)-5,8-dihydropyrido[2,3-d]pyrimidin-7(6H)-one (competitive with respect to ATP) [Shapiro 2014]; N-(3-methoxyphenyl)-5-methyl-7H-pyrrolo[2,3-d]pyrimidin-4-amine (competitive with respect to ATP) [Shapiro 2014]
IC50 in Pseudomonas aeruginosa: 0.042 mM for N-(3-methoxyphenyl)-5-methyl-7H-pyrrolo[2,3-d]pyrimidin-4-amine (pH 8.5, temperature not specified in the publication) [Shapiro 2014]; 0.062 mM for 4-(2-fluoro-5-methoxyanilino)-5,8-dihydropyrido[2,3-d]pyrimidin-7(6H)-one (pH 8.5, temperature not specified in the publication) [Shapiro 2014]; 0.12 mM for 3-bromo-N-(3-methoxyphenyl)-1H-pyrazolo[3,4-d]pyrimidin-4-amine (pH 8.5, temperature not specified in the publication) [Shapiro 2014]
Application in Pseudomonas aeruginosa: analysis (development of a ultrahigh-throughput, fluorescence anisotropy-based assay for the incorporation of lysine into Ile2 tRNA) [Shapiro 2014]

Protein in Lactiplantibacillus plantarum: tilS (Q88Z33) [Tomikawa 2018]
Substrates and products in Lactiplantibacillus plantarum: [tRNAIle2]-cytidine34 + L-isoleucine + ATP -> [tRNAIle2]-2-L-isoleucylcytidine34 + AMP + diphosphate (the tRNAIle2(CAU) gene products are modified by TilS to produce tRNAIle2(LAU), while tRNAIle2(UAU) lacks modification especially in the anticodon sequence. tRNAIle2(LAU) is charged with isoleucine but tRNAIle2(UAU) is not) [Tomikawa 2018]; [tRNAIle2]-cytidine34 + L-lysine + ATP -> [tRNAIle2]-2-L-lysylcytidine34 + AMP + diphosphate (the tRNAIle2(CAU) gene products are modified by TilS to produce tRNAIle2(LAU), while tRNAIle2(UAU) lacks modification especially in the anticodon sequence. tRNAIle2(LAU) is charged with isoleucine but tRNAIle2(UAU) is not) [Tomikawa 2018]
Names used in Lactiplantibacillus plantarum: TilS [Tomikawa 2018]

Protein in Bacillus subtilis 168: studied in [Koehrer 2014]
Natural substrates and products in Bacillus subtilis 168: [tRNAIle2]-cytidine34 + L-lysine + ATP -> [tRNAIle2]-lysidine34 + AMP + diphosphate + H2O [Koehrer 2014]

Organism in unnamed organism: no activity in Mycoplasma mobile [Taniguchi 2013]

References:
[Suzuki 2010] Suzuki, T.; Miyauchi, K. Discovery and characterization of tRNAIle lysidine synthetase (TilS) (2010), FEBS Lett., 584, 272-277.
[Salowe 2009] Salowe, S.P.; Wiltsie, J.; Hawkins, J.C.; Sonatore, L.M. The catalytic flexibility of tRNAIle-lysidine synthetase can generate alternative tRNA substrates for isoleucyl-tRNA synthetase (2009), J. Biol. Chem., 284, 9656-9662.
[Soma 2003] Soma, A.; Ikeuchi, Y.; Kanemasa, S.; Kobayashi, K.; Ogasawara, N.; Ote, T.; Kato, J.; Watanabe, K.; Sekine, Y.; Suzuki, T. An RNA-modifying enzyme that governs both the codon and amino acid specificities of isoleucine tRNA (2003), Mol. Cell, 12, 689-698.
[Ikeuchi 2005] Ikeuchi, Y.; Soma, A.; Ote, T.; Kato, J.; Sekine, Y.; Suzuki, T. Molecular mechanism of lysidine synthesis that determines tRNA identity and codon recognition (2005), Mol. Cell, 19, 235-246.
[Nakanishi 2009] Nakanishi, K.; Bonnefond, L.; Kimura, S.; Suzuki, T.; Ishitani, R.; Nureki, O. Structural basis for translational fidelity ensured by transfer RNA lysidine synthetase (2009), Nature, 461, 1144-1148.
[Nakanishi 2005] Nakanishi, K.; Fukai, S.; Ikeuchi, Y.; Soma, A.; Sekine, Y.; Suzuki, T.; Nureki, O. Structural basis for lysidine formation by ATP pyrophosphatase accompanied by a lysine-specific loop and a tRNA-recognition domain. (2005), Proc. Natl. Acad. Sci. USA, 102, 7487-7492.
[Kuratani 2007] Kuratani, M.; Yoshikawa, Y.; Bessho, Y.; Higashijima, K.; Ishii, T.; Shibata, R.; Takahashi, S.; Yutani, K.; Yokoyama, S. Structural basis of the initial binding of tRNA(Ile) lysidine synthetase TilS with ATP and L-lysine (2007), Structure, 15, 1642-1653.
[Grosjean 2004] Grosjean, H.; Björk, G.R. Enzymatic conversion of cytidine to lysidine in anticodon of bacterial isoleucyl-tRNA - an alternative way of RNA editing (2004), Trends Biochem. Sci., 29, 165-168.
[Taniguchi 2013] Taniguchi, T.; Miyauchi, K.; Nakane, D.; Miyata, M.; Muto, A.; Nishimura, S.; Suzuki, T. Decoding system for the AUA codon by tRNAIle with the UAU anticodon in Mycoplasma mobile (2013), Nucleic Acids Res., 41, 2621-2631.
[Koehrer 2014] Koehrer, C.; Mandal, D.; Gaston, K.W.; Grosjean, H.; Limbach, P.A.; Rajbhandary, U.L. Life without tRNAIle-lysidine synthetase: translation of the isoleucine codon AUA in Bacillus subtilis lacking the canonical tRNA2Ile (2014), Nucleic Acids Res., 42, 1904-1915.
[Tomikawa 2018] Tomikawa, C.; Auxilien, S.; Guerineau, V.; Yoshioka, Y.; Miyoshi, K.; Hori, H.; Fourmy, D.; Takai, K.; Yoshizawa, S. Characterization of redundant tRNAIles with CAU and UAU anticodons in Lactobacillus plantarum (2018), J. Biochem., 163, 233-241 .
[Shapiro 2014] Shapiro, A.B.; Plant, H.; Walsh, J.; Sylvester, M.; Hu, J.; Gao, N.; Livchak, S.; Tentarelli, S.; Thresher, J. Discovery of ATP-competitive inhibitors of tRNAIle lysidine synthetase (TilS) by high-throughput screening (2014), J. Biomol. Screen., 19, 1137-1146 .